MNXR146114: 3-phenylpropanoate,NADH:oxygen oxidoreductase (2,3-hydroxylating)

Reaction: NADH + 3-phenylpropanoate + 2 H(+) + O2 = 3-[(5S,6R)-5,6-dihydroxycyclohexa-1,3-dienyl]propanoic acid + NAD(+)
Mass and charge balanced.
EC numbers: 1.14.12.19 (3-phenylpropanoate dioxygenase)

The same reaction in each source database:
- KEGG R06782 (3-phenylpropanoate,NADH:oxygen oxidoreductase (2,3-hydroxylating)): Phenylpropanoate + Oxygen + NADH + H+ <=> cis-3-(Carboxy-ethyl)-3,5-cyclo-hexadiene-1,2-diol + NAD+
